Organism: Arabidopsis thaliana (Mouse-ear cress)

Sub-pathway: acetaldehyde and glycine from L-threonine
Step 1 of 1: Low-specificity L-threonine aldolase 1, gene THA1 (At1g08630), UniProt Q8RXU4, EC 4.1.2.48
  L-threonine => acetaldehyde + glycine [RHEA:19625] PMID:15255874
  L-allo-threonine => acetaldehyde + glycine [RHEA:26209] PMID:15255874
  Cofactors: pyridoxal 5'-phosphate
  Evidence for the pathway: experimental (PMID:15255874)
Step 1 of 1: Probable low-specificity L-threonine aldolase 2, gene THA2 (At3g04520), UniProt Q9FPH3, EC 4.1.2.48
  L-threonine => acetaldehyde + glycine [RHEA:19625] PMID:17172352
  L-allo-threonine => acetaldehyde + glycine [RHEA:26209] PMID:17172352
  Cofactors: pyridoxal 5'-phosphate
  Function: Threonine aldolase involved in threonine degradation to glycine. May play a role in the removal of L-allo-threonine.

Pathway: L-threonine degradation via aldolase pathway (amino-acid degradation) in Arabidopsis thaliana (Mouse-ear cress).
